N(5)-formyl-5,6,7,8-tetrahydromethanopterin (cpd39994) in ModelSEED biochemistry

formula C31H42N6O17P, charge -3; SMILES C[C@@H]1Nc2nc(N)[nH]c(=O)c2N(C=O)C1[C@@H](C)Nc1ccc(C[C@H](O)[C@H](O)[C@H](O)CO[C@H]2O[C@H](COP(=O)([O-])O[C@@H](CCC(=O)[O-])C(=O)[O-])[C@@H](O)[C@H]2O)cc1; InChIKey RMPHWTMYCVTPKB-QZQIFXBMSA-K

Synonyms: 1-[4-({(1R)-1-[(7S)-2-amino-5-formyl-7-methyl-4-oxo-3,4,5,6,7,8-hexahydropteridin-6-yl]ethyl}amino)phenyl]-1-deoxy-5-O-[5-O-({[(1S)-1,3-dicarboxylatopropyl]oxy}phosphinato)-alpha-D-ribofuranosyl]-D-ribitol; N(5)-formyl-5,6,7,8-tetrahydromethanopterin trianion

ChEBI 58018

Formed in:
- H+ + H4MPT + N-formylmethanofuran <=> MFR + N(5)-formyl-5,6,7,8-tetrahydromethanopterin (rxn49184)
- H2O + 5,10-Methenyltetrahydromethanopterin <=> H+ + N(5)-formyl-5,6,7,8-tetrahydromethanopterin (rxn49250)